Ankrah2021 - Genome scale metabolic model of Drosophila gut microbe Lactobacillus plantarum (BioModels MODEL2002040006): Histidine biosynthesis
Organism: Lactiplantibacillus plantarum
9 reactions and 11 genes.

reaction | equation | compartment | EC | gene rule | PMID
ATPPRT: ATP phosphoribosyltransferase | ATP + 5-Phospho-alpha-D-ribose 1-diphosphate -> Diphosphate + 1-(5-Phosphoribosyl)-ATP | cytoplasm | 2.4.2.17 | LpDm1_2274 or LpDm1_2273 | -
PRATPP: Phosphoribosyl-ATP pyrophosphatase | H2O + 1-(5-Phosphoribosyl)-ATP -> H+ + Diphosphate + 1-(5-Phosphoribosyl)-AMP | cytoplasm | 3.6.1.31 | LpDm1_2280 and LpDm1_2281 | -
PRAMPC: Phosphoribosyl-AMP cyclohydrolase | H2O + 1-(5-Phosphoribosyl)-AMP -> 1-(5-Phosphoribosyl)-5-[(5-phosphoribosylamino)methylideneamino]imidazole-4-carboxamide | cytoplasm | 3.5.4.19 | LpDm1_2281 and LpDm1_2280 | -
PRMICI: 1-(5-phosphoribosyl)-5-[(5-phosphoribosylamino)methylideneamino)imidazole-4-carboxamide isomerase | 1-(5-Phosphoribosyl)-5-[(5-phosphoribosylamino)methylideneamino]imidazole-4-carboxamide <-> 5-[(5-phospho-1-deoxyribulos-1-ylamino)methylideneamino]-1-(5-phosphoribosyl)imidazole-4-carboxamide | cytoplasm | 5.3.1.16 | LpDm1_2278 | -
IG3PS: Imidazole-glycerol-3-phosphate synthase | L-Glutamine + 5-[(5-phospho-1-deoxyribulos-1-ylamino)methylideneamino]-1-(5-phosphoribosyl)imidazole-4-carboxamide -> 5-Amino-1-(5-Phospho-D-ribosyl)imidazole-4-carboxamide + D-erythro-1-(Imidazol-4-yl)glycerol 3-phosphate + L-Glutamate + H+ | cytoplasm | 2.4.2.- | LpDm1_2277 and LpDm1_2279 | -
IGPDH: Imidazoleglycerol-phosphate dehydratase | D-erythro-1-(Imidazol-4-yl)glycerol 3-phosphate -> H2O + 3-(Imidazol-4-yl)-2-oxopropyl phosphate | cytoplasm | 4.2.1.19 | LpDm1_2276 | -
HSTPT: Histidinol-phosphate transaminase | L-Glutamate + 3-(Imidazol-4-yl)-2-oxopropyl phosphate -> 2-Oxoglutarate + L-Histidinol phosphate | cytoplasm | 2.6.1.9 | LpDm1_2282 | -
HISTP: Histidinol-phosphatase | H2O + L-Histidinol phosphate -> L-Histidinol + Phosphate | cytoplasm | 3.1.3.15 | LpDm1_2272 or LpDm1_2276 | -
HISTD: Histidinol dehydrogenase | H2O + L-Histidinol + 2 NAD+ -> 3 H+ + L-Histidine + 2 NADH | cytoplasm | 1.1.1.23 | LpDm1_2275 | -